Caption: Feedback Inhibition on Glycan Activation Pathways. The Figure shows the known biosynthetic pathways relating to the formation and recycling/salvage of monosaccharides found in glycans. The nucleotide sugars are the end products of each pathway and are shown in red e.g., UDP-Glc. The individual reactions, which are subject to feedback inhibition, are shown with a red arrow, →. The individual monosaccharides found in glycan structures, and which are activated to the nucleotide sugars through the metabolic pathways, are shown in blue e.g., Glc. The black text and black arrows show the intermediate monosaccharides on the pathways and their conversion steps in the pathways. Abbreviations are as listed at the end of the paper.
Paper: The Interaction of the Gut Microbiota with the Mucus Barrier in Health and Disease in Human. Anthony P. Corfield. Microorganisms. 2018 Sep;6(3):78. PMC6163557, F4
Pathway figure: Feedback Inhibition on Glycan Activation Pathways
